Organism: Homo sapiens

Steps in order:

Step 1. H19 is cleaved to produce miR-675
A long non-coding RNA (lncRNA) H19, frequently overexpressed in gastric cancer, functions as a precursor (pri-microRNA) in the production of microRNA miR-675 (Cai and Cullen 2007), which targets and downregulates RUNX1 mRNA, thus interfering with RUNX1 transcription (Zhuang et al. 2014).
lncRNA H19 [nucleoplasm] => miR-675 RISC [cytosol]
Where:
  miR-675 RISC = any of miR-675 Endonucleolytic RISC, miR-675 Nonendonucleolytic RISC
  miR-675 Endonucleolytic RISC = complex of TNRC6 (GW182), MOV10, miR-675 Endonucleolytic Minimal RISC
  TNRC6 (GW182) = any of TNRC6A, TNRC6B, TNRC6C
  miR-675 Endonucleolytic Minimal RISC = complex of miR-675 (MIR675), AGO2
  miR-675 Nonendonucleolytic RISC = complex of TNRC6 (GW182), MOV10, Argonaute1/3/4: miR-675
  Argonaute1/3/4: miR-675 = complex of miR-675 (MIR675), Nonendonucleolytic Argonaute
  Nonendonucleolytic Argonaute = any of AGO1, AGO3, AGO4
Evidence (PubMed): 17237358, 24388988
Leads to: step 2

Step 2. miR-675 binds RUNX1 mRNA
Mature single stranded microRNA miR-675-5p is one of the two products of miR-675, which is produced from a precursor long non-coding RNA H19 (Cai and Cullen 2007). miR-675-5p binds to the 3'UTR of RUNX1 mRNA, resulting in decreased RUNX1 mRNA and protein levels. As it decreases RUNX1 mRNA levels, miR-675 is assumed to function as a component of the endonucleolytic RISC, but it is possible that it additionally functions as a component of the nonendonucleolytic RISC. Levels of miR-675 are increased in gastric cancer (Zhuang et al. 2014).
miR-675 RISC + RUNX1 mRNA => RUNX1 mRNA:miR-675 RISC
Takes place in: cytosol
Where:
  RUNX1 mRNA:miR-675 RISC = complex of miR-675 RISC, RUNX1 mRNA
Evidence (PubMed): 17237358, 24388988
Leads to: step 11

Step 3. miR-17 binds RUNX1 mRNA
MicroRNA miR-17 binds the 3' UTR of the RUNX1 mRNA. As miR-17 does not affect RUNX1 mRNA levels, it presumably function as part of the nonendonucleolytic RISC (Fontana et al. 2007).
miR-17 Nonendonucleolytic RISC + RUNX1 mRNA => RUNX1 mRNA:miR-17 Nonendonucleolytic RISC
Takes place in: cytosol
Where:
  miR-17 Nonendonucleolytic RISC = complex of TNRC6 (GW182), MOV10, Argonaute1/3/4: miR-17
  Argonaute1/3/4: miR-17 = complex of miR-17 (MIR17), Nonendonucleolytic Argonaute
  RUNX1 mRNA:miR-17 Nonendonucleolytic RISC = complex of miR-17 Nonendonucleolytic RISC, RUNX1 mRNA
Evidence (PubMed): 17589498
Leads to: step 11

Step 4. miR-18a binds RUNX1 mRNA
Mature single stranded microRNA miR-18a-5p, one of the two products of miR-18a, encoded by the MIR18A gene, binds to the 3'UTR of RUNX1 mRNA, resulting in decreased RUNX1 mRNA and protein levels. As it affects RUNX1 mRNA levels, miR-18a is assumed to function as a component of the endonucleolytic RISC, but it is possible that it additionally functions as a component of the nonendonucleolytic RISC (Miao et al. 2015).
miR-18a RISC + RUNX1 mRNA => RUNX1 mRNA:miR-18a RISC
Takes place in: cytosol
Where:
  miR-18a RISC = any of miR-18a Endonucleolytic RISC, miR-18a Nonendonucleolytic RISC
  miR-18a Endonucleolytic RISC = complex of TNRC6 (GW182), miR-18a Endonucleolytic Minimal RISC, MOV10
  miR-18a Endonucleolytic Minimal RISC = complex of AGO2, miR-18 (MIR18A)
  miR-18a Nonendonucleolytic RISC = complex of TNRC6 (GW182), MOV10, Argonaute1/3/4: miR-18a
  Argonaute1/3/4: miR-18a = complex of Nonendonucleolytic Argonaute, miR-18 (MIR18A)
  RUNX1 mRNA:miR-18a RISC = complex of miR-18a RISC, RUNX1 mRNA
Evidence (PubMed): 25452107
Leads to: step 11

Step 5. miR-20a binds RUNX1 mRNA
MicroRNA miR-20a binds the 3' UTR of the RUNX1 mRNA. As miR-20a does not affect RUNX1 mRNA levels, it presumably function as part of the nonendonucleolytic RISC (Fontana et al. 2007).
miR-20a Nonendonucleolytic RISC + RUNX1 mRNA => RUNX1 mRNA:miR-20a Nonendonucleolytic RISC
Takes place in: cytosol
Where:
  miR-20a Nonendonucleolytic RISC = complex of TNRC6 (GW182), MOV10, Argonaute1/3/4: miR-20a
  Argonaute1/3/4: miR-20a = complex of miR-20a (MIR20A), Nonendonucleolytic Argonaute
  RUNX1 mRNA:miR-20a Nonendonucleolytic RISC = complex of miR-20a Nonendonucleolytic RISC, RUNX1 mRNA
Evidence (PubMed): 17589498
Leads to: step 11

Step 6. miR-215 binds RUNX1 mRNA
MicroRNA miR-215 binds to the 3'UTR of RUNX1 (Li et al. 2016).
miR-215 RISC + RUNX1 mRNA => RUNX1 mRNA:miR-215 RISC
Takes place in: cytosol
Where:
  miR-215 RISC = any of miR-215 Endonucleolytic RISC, miR-215 Nonendonucleolytic RISC
  miR-215 Endonucleolytic RISC = complex of TNRC6 (GW182), MOV10, miR-215 Endonucleolytic Minimal RISC
  miR-215 Endonucleolytic Minimal RISC = complex of AGO2, MIR215
  miR-215 Nonendonucleolytic RISC = complex of TNRC6 (GW182), Argonaute1/3/4: miR-215, MOV10
  Argonaute1/3/4: miR-215 = complex of Nonendonucleolytic Argonaute, MIR215
  RUNX1 mRNA:miR-215 RISC = complex of miR-215 RISC, RUNX1 mRNA
Evidence (PubMed): 26716895
Leads to: step 11

Step 7. miR-378 binds RUNX1 mRNA
The mature microRNA miR-378a-3p, one of the two single strand products derived from microRNA miR-378 encoded by the MIR378 gene locus, binds the 3'UTR of the RUNX1 mRNA. Since miR-378 does not induce RUNX1 mRNA degradation, it is assumed that miR-378 functions as a component of the nonendonucleolytic RISC. Levels of miR-378 are decreased in triple negative breast cancer (Browne et al. 2016).
miR-378 Nonendonucleolytic RISC + RUNX1 mRNA => RUNX1 mRNA:miR-378 Nonendonucleolytic RISC
Takes place in: cytosol
Where:
  miR-378 Nonendonucleolytic RISC = complex of TNRC6 (GW182), miR-378a-3p Nonendonucleolytic Minimal RISC, MOV10
  miR-378a-3p Nonendonucleolytic Minimal RISC = complex of Nonendonucleolytic Argonaute, miR-378 (MIR378A)
  RUNX1 mRNA:miR-378 Nonendonucleolytic RISC = complex of miR-378 Nonendonucleolytic RISC, RUNX1 mRNA
Evidence (PubMed): 26749280
Leads to: step 11

Step 8. miR-302b binds RUNX1 mRNA
Mature single stranded microRNA miR-302b-3p, one of the two products of miR-302b encoded by the MIR302B gene, binds to the 3'UTR of RUNX1 mRNA, which results in decreased RUNX1 mRNA and protein levels. As it affects RUNX1 mRNA levels, miR-302b is assumed to function as a component of the endonucleolytic RISC, but it is possible that it additionally functions as a component of the nonendonucleolytic RISC. Levels of miR-302b are decreased in epithelial ovarian carcinoma (Ge et al. 2014).
miR-302b RISC + RUNX1 mRNA => RUNX1 mRNA:miR-302b RISC
Takes place in: cytosol
Where:
  miR-302b RISC = any of miR-302b Endonucleolytic RISC, miR-302b Nonendonucleolytic RISC
  miR-302b Endonucleolytic RISC = complex of TNRC6 (GW182), MOV10, miR-302b Endonucleolytic Minimal RISC
  miR-302b Endonucleolytic Minimal RISC = complex of miR-302b (MIR302B), AGO2
  miR-302b Nonendonucleolytic RISC = complex of TNRC6 (GW182), Argonaute1/3/4: miR-302b, MOV10
  Argonaute1/3/4: miR-302b = complex of miR-302b (MIR302B), Nonendonucleolytic Argonaute
  RUNX1 mRNA:miR-302b RISC = complex of miR-302b RISC, RUNX1 mRNA
Evidence (PubMed): 25562167
Leads to: step 11

Step 9. miR-27a binds RUNX1 mRNA
MicroRNA miR-27a binds the 3'UTR of the RUNX1 mRNA. As miR-27a inhibits translation of the RUNX1 mRNA without affecting the RUNX1 mRNA stability, miR-27a is assumed to function within the nonendonucleolytic RISC (Ben-Ami et al. 2009).
miR-27a Nonendonucleolytic RISC + RUNX1 mRNA => RUNX1 mRNA:miR-27a Nonendonucleolytic RISC
Takes place in: cytosol
Where:
  miR-27a Nonendonucleolytic RISC = complex of TNRC6 (GW182), Argonaute1/3/4: miR-27a, MOV10
  Argonaute1/3/4: miR-27a = complex of Nonendonucleolytic Argonaute, miR-27a (MIR27A)
  RUNX1 mRNA:miR-27a Nonendonucleolytic RISC = complex of miR-27a Nonendonucleolytic RISC, RUNX1 mRNA
Evidence (PubMed): 19114653
Leads to: step 11

Step 10. miR-106a binds RUNX1 mRNA
MicroRNA miR-106a binds the 3' UTR of the RUNX1 mRNA. As miR-106a does not affect RUNX1 mRNA levels, it presumably function as part of the nonendonucleolytic RISC (Fontana et al. 2007).
miR-106a Nonendonucleolytic RISC + RUNX1 mRNA => RUNX1 mRNA:miR-106a Nonendonucleolytic RISC
Takes place in: cytosol
Where:
  miR-106a Nonendonucleolytic RISC = complex of TNRC6 (GW182), MOV10, Argonaute1/3/4: miR-106a
  Argonaute1/3/4: miR-106a = complex of Nonendonucleolytic Argonaute, miR-106a (MIR106A)
  RUNX1 mRNA:miR-106a Nonendonucleolytic RISC = complex of miR-106a Nonendonucleolytic RISC, RUNX1 mRNA
Evidence (PubMed): 17589498
Leads to: step 11

Step 11. RUNX1 mRNA translation is inhibited by miR-17, miR-18a, miR-20a, miR-27a, miR-106a, miR-215, miR-302b, miR-378 and miR-675
Several microRNAs inhibit RUNX1 mRNA translation without affecting RUNX1 mRNA levels and are thus assumed to function as components of the nonendonucleolytic RISC. These microRNAs include miR 17, miR 20a and miR 106a (Fontana et al. 2007), miR 27a (Ben-Ami et al. 2009), miR 378a (Browne et al. 2016). As RUNX1 directly regulates transcription of the MIR27A gene, RUNX1 and MIR27A constitute a negative feedback loop involved in megakaryocyte differentiation and may regulate the switch between megakaryocytic and erythroid lineages (Ben Ami et al. 2009).
Inhibition of RUNX1 mRNA translation by other microRNAs results in decreased RUNX1 mRNA levels and these microRNAs are therefore assumed to function as components of the endonucleolytic RISC but it is possible that they additionally function as components of nonendonucleolytic RISC. MicroRNAs in this group include miR-18a (Miao et al. 2015), miR-215 (Li et al. 2016), miR-302b (Ge et al. 2014) and miR 675 (Zhuang et al. 2014).
MicroRNA miR 215 binding to the 3'UTR of RUNX1 mRNA inhibits RUNX1 mRNA translation and reduces RUNX1 mRNA levels (Li et al. 2016).
RUNX1 mRNA [cytosol] => RUNX1 [nucleoplasm]
Inhibitors (-): RUNX1 mRNA:miR-18a RISC [cytosol] (active unit: miR-18a RISC) | RUNX1 mRNA:miR-27a Nonendonucleolytic RISC [cytosol] (active unit: miR-27a Nonendonucleolytic RISC) | RUNX1 mRNA:miR-302b RISC [cytosol] (active unit: miR-302b RISC) | RUNX1 mRNA:miR-675 RISC [cytosol] (active unit: miR-675 RISC) | RUNX1 mRNA:miR-17 Nonendonucleolytic RISC [cytosol] (active unit: miR-17 Nonendonucleolytic RISC) | RUNX1 mRNA:miR-106a Nonendonucleolytic RISC [cytosol] (active unit: miR-106a Nonendonucleolytic RISC) | RUNX1 mRNA:miR-378 Nonendonucleolytic RISC [cytosol] (active unit: miR-378 Nonendonucleolytic RISC) | RUNX1 mRNA:miR-20a Nonendonucleolytic RISC [cytosol] (active unit: miR-20a Nonendonucleolytic RISC) | RUNX1 mRNA:miR-215 RISC [cytosol] (active unit: miR-215 RISC)
Evidence (PubMed): 17237358, 25452107, 26716895, 25562167, 19114653, 24388988, 26749280
Leads to: step 16, step 17, step 18, step 19, step 12
Leads on, in another pathway, to: RUNX1 binds NOTCH4 gene

Step 12. RUNX1 binds SRC
Based on studies in mouse megakaryocytes and T cells, RUNX1 forms a complex with SRC in the nucleus (Huang et al. 2012).
RUNX1 + p-Y419-SRC(2-536) {O4'-phospho-L-tyrosine at 419} => p-Y419-SRC:RUNX1
Takes place in: nucleoplasm
Where:
  p-Y419-SRC:RUNX1 = complex of RUNX1, p-Y419-SRC(2-536) {O4'-phospho-L-tyrosine at 419}
Evidence (PubMed): 22759635
Leads to: step 13

Step 13. SRC phosphorylates RUNX1
Based on studies in developing mouse megakaryocytes and T cells, SRC phosphorylates RUNX1 at seven tyrosine residues in the negative regulatory domain (Y254, Y258, Y260, Y376, Y379, Y380 and Y387). Endogenous human RUNX1 is tyrosine phosphorylated, and tyrosine residues in murine Runx1 that are phosphorylated by Src are conserved in human RUNX1. SRC-mediated phosphorylation interferes with binding of RUNX1 to GATA1, thus negatively regulating differentiation of hematopoietic progenitors. SRC-mediated phosphorylation promotes association of RUNX1 with the SWI/SNF complex (Huang et al. 2012).
p-Y419-SRC:RUNX1 + 7 ATP => 7 ADP + p-7Y-RUNX1 + p-Y419-SRC(2-536) {O4'-phospho-L-tyrosine at 419}
Takes place in: nucleoplasm
Catalysed by: p-Y419-SRC:RUNX1, protein tyrosine kinase activity (active unit: p-Y419-SRC(2-536) {O4'-phospho-L-tyrosine at 419}) (EC 2.7.10.2)
Where:
  p-7Y-RUNX1: with O4'-phospho-L-tyrosine at 254, O4'-phospho-L-tyrosine at 258, O4'-phospho-L-tyrosine at 260, O4'-phospho-L-tyrosine at 376, O4'-phospho-L-tyrosine at 379, O4'-phospho-L-tyrosine at 380, O4'-phospho-L-tyrosine at 387
Evidence (PubMed): 22759635
Leads to: step 14

Step 14. PTPN11 binds p-7Y-RUNX1
Based on mouse studies, tyrosine phosphorylated RUNX1 forms a complex with PTPN11 (SHP2) protein tyrosine phosphatase in the nucleus (Huang et al. 2012).
PTPN11 + p-7Y-RUNX1 => p-7Y-RUNX1:PTPN11
Takes place in: nucleoplasm
Where:
  p-7Y-RUNX1:PTPN11 = complex of PTPN11, p-7Y-RUNX1
Evidence (PubMed): 22759635
Leads to: step 15

Step 15. PTPN11 dephosphorylates RUNX1
Based on mouse studies, PTPN11 (SHP2) protein tyrosine phosphatase dephosphorylates SRC-phosphorylated RUNX1 (Huang et al. 2012).
p-7Y-RUNX1:PTPN11 + 7 H2O => PTPN11 + RUNX1 + 7 Pi
Takes place in: nucleoplasm
Catalysed by: p-7Y-RUNX1:PTPN11, protein tyrosine phosphatase activity (active unit: PTPN11) (EC 3.1.3.48)
Evidence (PubMed): 22759635

Step 16. CBFB binds RUNX1
The heterodimerization domain of CBFB binds to the Runt domain of RUNX1 (AML1) to form a RUNX1:CBFB heterodimer (Warren et al. 2000, Lukasik et al. 2002). Formation of the RUNX1:CBFB heterodimer was first demonstrated in Drosophila (Ogawa et al. 1993). While RUNX1 is the DNA binding subunit, the presence of CBFB is necessary for the transcriptional activity of the RUNX1:CBFB complex, based on knockout mouse studies (Wang et al. 1996).
The RUNX1:CBFB transcription complex is essential for hematopoiesis (Warren et al. 2000).
Both CBFB and RUNX1 are subject to frequent mutations in leukemia (Ustun and Marcucci 2015).
RUNX1 + CBFB => RUNX1:CBFB
Takes place in: nucleoplasm
Inhibitors (-): RUNX1:CCND3,(CCND1,CCND2) (active unit: CCND3,(CCND1,CCND2))
Where:
  RUNX1:CBFB = complex of RUNX1, CBFB
  RUNX1:CCND3,(CCND1,CCND2) = complex of RUNX1, CCND3,(CCND1,CCND2)
  CCND3,(CCND1,CCND2) = any of CCND3, CCND1, CCND2
Evidence (PubMed): 10856244, 8929538, 8386878, 25635758, 12172539
Leads to: step 17
Leads on, in another pathway, to: RUNX1 binds to TNFRSF18 (GITR) gene promoter and intron 1; RUNX1 and GATA1 bind the promoter of the MIR27A gene; RUNX1 binds the IFNG promoter; RUNX1 binds PAX5 (BSAP); RUNX1 binds the core TAL1 complex; RUNX1 binds ELF1; RUNX1 and GATA1 bind the promoter of the THBS1 gene; RUNX1 binds the SWI/SNF complex; RUNX1 binds PRMT1; RUNX1:CBFB binds CBP; RUNX1 binds SIN3A,(SIN3B) co-repressor; HIPK2 phosphorylates RUNX1; RUNX1 binds the CLDN5 (Claudin-5) gene promoter; RUNX1:CBFB binds EP300; RUNX1:CBFB binds the LIFR gene promoter; RUNX1 binds ESR1; RUNX1:CBFB binds the NR4A3 gene promoter; RUNX1 binds intron 1 of IL2RA (CD25) gene; RUNX1:CBFB binds the PF4 gene promoter; RUNX1 binds PRC1 complexes; RUNX1:CBFB binds the LGALS3 gene promoter; RUNX1 binds the SOCS3 gene; RUNX1:CBFB binds the SERPINB13 gene promoter; RUNX1 and GATA1 bind the promoter of the ITGA2B gene; RUNX1:CBFB binds the NFE2 gene promoter; RUNX1 binds the SOCS4 gene; RUNX1 binds ELF2; RUNX1:CBFB binds FOXP3 gene; RUNX proteins bind the p14-ARF promoter at the CDKN2A locus; RUNX1 binds the PRKCB gene promoter; RUNX1:CBFB binds the MYL9 gene promoter; RUNX1 binds the TJP1 (ZO-1) gene promoter; KMT2A (MLL) binds RUNX1; RUNX1 and GATA1 bind the promoter of the GP1BA gene; RUNX1 binds the OCLN gene promoter; RUNX1 binds YAP1; RUNX1:CBFB binds the PRKCQ gene promoter

Step 17. CDK6 binds RUNX1
CDK6 binds to the Runt domain of RUNX1 and interferes with RUNX1 binding to DNA and transcription co-factors. Formation of the RUNX1:CBFB complex does not affect the ability of CDK6 to interact with RUNX1. Neither the catalytic activity nor the cyclin-binding activity of CDK6 are required for its association with RUNX1 (Fujimoto et al. 2007).
Cdk6 + RUNX1,RUNX1:CBFB => RUNX1,RUNX1:CBFB:CDK6
Takes place in: nucleoplasm
Where:
  RUNX1,RUNX1:CBFB = any of RUNX1, RUNX1:CBFB
  RUNX1,RUNX1:CBFB:CDK6 = complex of Cdk6, RUNX1,RUNX1:CBFB
Evidence (PubMed): 17431401

Step 18. PML binds RUNX1
RUNX1 interacts with PML, and the interaction involves the C-terminus of PML and the C-terminus of RUNX1. PML targets RUNX1 to nuclear bodies, which may be important for activation of some RUNX1 target genes, such as CSF2 (GM-CSF) (Nguyen et al. 2005).
RUNX1 + PML => RUNX1:PML
Takes place in: nucleoplasm
Where:
  RUNX1:PML = complex of RUNX1, PML
Evidence (PubMed): 15331439

Step 19. CCND3,(CCND1,CCND2) binds RUNX1
Cyclin D3 (CCND3) binds to the runt domain and the activation domain (AD) of RUNX1, thus inhibiting RUNX1 association with CBFB and RUNX1 binding to DNA. Based on in vitro studies, cyclins D1 (CCND1) and D2 (CCND2) can also bind to RUNX1 (Peterson et al. 2005).
RUNX1 + CCND3,(CCND1,CCND2) => RUNX1:CCND3,(CCND1,CCND2)
Takes place in: nucleoplasm
Evidence (PubMed): 16287839

Genes (27): AGO1, AGO2, AGO3, AGO4, CBFB, CCND1, CCND2, CCND3, CDK6, H19, MIR106A, MIR17, MIR18A, MIR20A, MIR215, MIR27A, MIR302B, MIR378A, MIR675, MOV10, PML, PTPN11, RUNX1, SRC, TNRC6A, TNRC6B, TNRC6C

Name of the pathway: Regulation of RUNX1 Expression and Activity
Reactome R-HSA-8934593

Part of: Transcriptional regulation by RUNX1

At the level of transcription, expression of the RUNX1 transcription factor is regulated by two alternative promoters: a distal promoter, P1, and a proximal promoter, P2. P1 is more than 7 kb upstream of P2 (Ghozi et al. 1996). In mice, the Runx1 gene is preferentially transcribed from the proximal P2 promoter during generation of hematopoietic cells from hemogenic endothelium. In fully committed hematopoietic progenitors, the Runx1 gene is preferentially transcribed from the distal P1 promoter (Sroczynska et al. 2009, Bee et al. 2010). In human T cells, RUNX1 is preferentially transcribed from P1 throughout development, while developing natural killer cells transcribe RUNX1 predominantly from P2. Developing B cells transcribe low levels of RUNX1 from both promoters (Telfer and Rothenberg 2001).
RUNX1 mRNAs transcribed from alternative promoters differ in their 5'UTRs and splicing isoforms of RUNX1 have also been described. The function of alternative splice isoforms and alternative 5'UTRs has not been fully elucidated (Challen and Goodell 2010, Komeno et al. 2014).
During zebrafish hematopoiesis, RUNX1 expression increases in response to NOTCH signaling, but direct transcriptional regulation of RUNX1 by NOTCH has not been demonstrated (Burns et al. 2005). RUNX1 transcription also increases in response to WNT signaling. BothTCF7 and TCF4 bind the RUNX1 promoter (Wu et al. 2012, Hoverter et al. 2012), and RUNX1 transcription driven by the TCF binding element (TBE) in response to WNT3A treatment is inhibited by the dominant-negative mutant of TCF4 (Medina et al. 2016). In developing mouse ovary, Runx1 expression is positively regulated by Wnt4 signaling (Naillat et al. 2015).
Studies in mouse hematopoietic stem and progenitor cells imply that RUNX1 may be a direct transcriptional target of HOXB4 (Oshima et al. 2011).
Conserved cis-regulatory elements were recently identified in intron 5 of RUNX1. The RUNX1 breakpoints observed in acute myeloid leukemia (AML) with translocation (8;21), which result in expression of a fusion RUNX1-ETO protein, cluster in intron 5, in proximity to these not yet fully characterized cis regulatory elements (Rebolledo-Jaramillo et al. 2014).
At the level of translation, RUNX1 expression is regulated by various microRNAs which bind to the 3'UTR of RUNX1 mRNA and inhibit its translation through endonucleolytic and/or nonendonucleolytic mechanisms. MicroRNAs that target RUNX1 include miR-378 (Browne et al. 2016), miR-302b (Ge et al. 2014), miR-18a (Miao et al. 2015), miR-675 (Zhuang et al. 2014), miR-27a (Ben-Ami et al. 2009), miR-17, miR-20a, miR106 (Fontana et al. 2007) and miR-215 (Li et al. 2016).
At the posttranslational level, RUNX1 activity is regulated by postranslational modifications and binding to co-factors. SRC family kinases phosphorylate RUNX1 on multiple tyrosine residues in the negative regulatory domain, involved in autoinhibition of RUNX1. RUNX1 tyrosine phosphorylation correlates with reduced binding of RUNX1 to GATA1 and increased binding of RUNX1 to the SWI/SNF complex, leading to inhibition of RUNX1-mediated differentiation of T-cells and megakaryocytes. SHP2 (PTPN11) tyrosine phosphatase binds to RUNX1 and dephosphorylates it (Huang et al. 2012).
Formation of the complex with CBFB is necessary for the transcriptional activity of RUNX1 (Wang et al. 1996). Binding of CCND3 and probably other two cyclin D family members, CCND1 and CCND2, to RUNX1 inhibits its association with CBFB (Peterson et al. 2005), while binding to CDK6 interferes with binding of RUNX1 to DNA without affecting formation of the RUNX1:CBFB complex. Binding of RUNX1 to PML plays a role in subnuclear targeting of RUNX1 (Nguyen et al. 2005).
RUNX1 activity and protein levels vary during the cell cycle. RUNX1 protein levels increase from G1 to S and from S to G2 phases, with no increase in RUNX1 mRNA levels. CDK1-mediated phosphorylation of RUNX1 at the G2/M transition is implicated in reduction of RUNX1 transactivation potency and may promote RUNX1 protein degradation by the anaphase promoting complex (reviewed by Friedman 2009).
Evidence (PubMed): 21343615, 25645944, 26580584, 24655352, 8929538, 19235904, 19858498, 20139099, 22778133, 8700862, 20206228, 22759635, 16287839, 26749280, 25452107, 24771859, 15331439, 26716895, 11203699, 25562167, 19114653, 16166372, 24388988, 17589498, 22412390